RHEA:14705: CoA-disulfide reductase

Enzyme classification: EC 1.8.1.14, CoA-disulfide reductase
Equation: NADP(+) + 2 CoA = CoA-disulfide + NADPH + H(+)
Left side:
- NADP(+) [NADP(3−)]: CHEBI:58349; formula C21H25N7O17P3, charge -3; SMILES NC(=O)c1ccc[n+]([C@@H]2O[C@H](COP(=O)([O-])OP(=O)([O-])OC[C@H]3O[C@@H](n4cnc5c(N)ncnc54)[C@H](OP(=O)([O-])[O-])[C@@H]3O)[C@@H](O)[C@H]2O)c1
- 2 x CoA [coenzyme A(4−)]: CHEBI:57287; formula C21H32N7O16P3S, charge -4; SMILES CC(C)(COP(=O)([O-])OP(=O)([O-])OC[C@H]1O[C@@H](n2cnc3c(N)ncnc32)[C@H](O)[C@@H]1OP(=O)([O-])[O-])[C@@H](O)C(=O)NCCC(=O)NCCS
Right side:
- CoA-disulfide [CoA-disulfide(8−)]: CHEBI:62209; formula C42H62N14O32P6S2, charge -8; SMILES CC(C)(COP(=O)([O-])OP(=O)([O-])OC[C@H]1O[C@@H](n2cnc3c(N)ncnc32)[C@H](O)[C@@H]1OP(=O)([O-])[O-])[C@@H](O)C(=O)NCCC(=O)NCCSSCCNC(=O)CCNC(=O)[C@H](O)C(C)(C)COP(=O)([O-])OP(=O)([O-])OC[C@H]1O[C@@H](n2cnc3c(N)ncnc32)[C@H](O)[C@@H]1OP(=O)([O-])[O-]
- NADPH [NADPH(4−)]: CHEBI:57783; formula C21H26N7O17P3, charge -4; SMILES NC(=O)C1=CN([C@@H]2O[C@H](COP(=O)([O-])OP(=O)([O-])OC[C@H]3O[C@@H](n4cnc5c(N)ncnc54)[C@H](OP(=O)([O-])[O-])[C@@H]3O)[C@@H](O)[C@H]2O)C=CC1
- H(+) [hydron]: CHEBI:15378; formula H, charge 1; SMILES [H+]
Reaction SMILES (left to right): NC(=O)C1=CC=C[N+]([C@@H]2O[C@H](COP(=O)([O-])OP(=O)([O-])OC[C@H]3O[C@@H](N4C=NC5=C4N=CN=C5N)[C@H](OP(=O)([O-])[O-])[C@@H]3O)[C@@H](O)[C@H]2O)=C1.CC(C)(COP(=O)([O-])OP(=O)([O-])OC[C@H]1O[C@@H](N2C=NC3=C2N=CN=C3N)[C@H](O)[C@@H]1OP(=O)([O-])[O-])[C@@H](O)C(=O)NCCC(=O)NCCS.CC(C)(COP(=O)([O-])OP(=O)([O-])OC[C@H]1O[C@@H](N2C=NC3=C2N=CN=C3N)[C@H](O)[C@@H]1OP(=O)([O-])[O-])[C@@H](O)C(=O)NCCC(=O)NCCS>>CC(C)(COP(=O)([O-])OP(=O)([O-])OC[C@H]1O[C@@H](N2C=NC3=C2N=CN=C3N)[C@H](O)[C@@H]1OP(=O)([O-])[O-])[C@@H](O)C(=O)NCCC(=O)NCCSSCCNC(=O)CCNC(=O)[C@H](O)C(C)(C)COP(=O)([O-])OP(=O)([O-])OC[C@H]1O[C@@H](N2C=NC3=C2N=CN=C3N)[C@H](O)[C@@H]1OP(=O)([O-])[O-].NC(=O)C1=CN([C@@H]2O[C@H](COP(=O)([O-])OP(=O)([O-])OC[C@H]3O[C@@H](N4C=NC5=C4N=CN=C5N)[C@H](OP(=O)([O-])[O-])[C@@H]3O)[C@@H](O)[C@H]2O)C=CC1.[H+]
Status: approved, chemically balanced.
Gene Ontology function: GO:0050451 CoA-disulfide reductase (NADPH) activity
Cross-references: MetaCyc COA-DISULFIDE-REDUCTASE-NADH-RXN; KEGG R07175

Enzymes curated in Swiss-Prot (20 proteins, 20 organisms):
- Pyrococcus furiosus (strain ATCC 43587 / DSM 3638 / JCM 8422 / Vc1): nsr, NAD(P)H sulfur oxidoreductase (CoA-dependent) (Q8U1M0; experimental; PMID:15720393, PMID:17449625)
- Pyrococcus horikoshii (strain ATCC 700860 / DSM 12428 / JCM 9974 / NBRC 100139 / OT-3): PH0572, NAD(P)H coenzyme A polysulfide/persulfide reductase (O58308; experimental; PMID:15720393)
- Staphylococcus aureus (strain COL): cdr, Coenzyme A disulfide reductase (Q5HHB4; by sequence model)
- Staphylococcus aureus (strain JH1): cdr, Coenzyme A disulfide reductase (A6U077; by sequence model)
- Staphylococcus aureus (strain JH9): cdr, Coenzyme A disulfide reductase (A5IRE8; by sequence model)
- Staphylococcus aureus (strain MRSA252): cdr, Coenzyme A disulfide reductase (Q6GIB7; by sequence model)
- Staphylococcus aureus (strain MSSA476): cdr, Coenzyme A disulfide reductase (Q6GAV6; by sequence model)
- Staphylococcus aureus (strain MW2): cdr, Coenzyme A disulfide reductase (Q8NXE8; by sequence model)
- Staphylococcus aureus (strain Mu3 / ATCC 700698): cdr, Coenzyme A disulfide reductase (A7X0I7; by sequence model)
- Staphylococcus aureus (strain Mu50 / ATCC 700699): cdr, Coenzyme A disulfide reductase (Q99VC0; by sequence model)
- Staphylococcus aureus (strain N315): cdr, Coenzyme A disulfide reductase (Q7A6H1; by sequence model)
- Staphylococcus aureus (strain NCTC 8325 / PS 47): cdr, Coenzyme A disulfide reductase (O52582)
- Staphylococcus aureus (strain Newman): cdr, Coenzyme A disulfide reductase (A6QFI1; by sequence model)
- Staphylococcus aureus (strain USA300 / TCH1516): cdr, Coenzyme A disulfide reductase (A8Z076; by sequence model)
- Staphylococcus aureus (strain USA300): cdr, Coenzyme A disulfide reductase (Q2FIA5; by sequence model)
- Staphylococcus aureus (strain bovine RF122 / ET3-1): cdr, Coenzyme A disulfide reductase (Q2YWW1; by sequence model)
- Staphylococcus epidermidis (strain ATCC 12228 / FDA PCI 1200): cdr, Coenzyme A disulfide reductase (Q8CPT6; by sequence model)
- Staphylococcus epidermidis (strain ATCC 35984 / DSM 28319 / BCRC 17069 / CCUG 31568 / BM 3577 / RP62A): cdr, Coenzyme A disulfide reductase (Q5HQI9; by sequence model)
- Staphylococcus haemolyticus (strain JCSC1435): cdr, Coenzyme A disulfide reductase (Q4L4Y7; by sequence model)
- Staphylococcus saprophyticus subsp. saprophyticus (strain ATCC 15305 / DSM 20229 / NCIMB 8711 / NCTC 7292 / S-41): cdr, Coenzyme A disulfide reductase (Q49WB0; by sequence model)

Literature: PMID:10052943, PMID:15720393
